Reaction: [GlcNAc-(1->4)-Mur2Ac(oyl-L-Ala-gamma-D-Glu-L-Lys-D-Ala-D-Ala)]n-diphospho-ditrans,octacis-undecaprenol + H(+) + L-glutamine + ATP + H2O = Undecaprenyl-diphospho-N-acetylmuramoyl-(N-acetylglucosamine)-L-alanyl-D-isoglutaminyl-L-lysyl-D-alanyl-D-alanine + ADP + L-glutamate + phosphate
Mass and charge balanced.

The same reaction in each source database:
- KEGG: Undecaprenyl-diphospho-N-acetylmuramoyl-(N-acetylglucosamine)-L-alanyl-gamma-D-glutamyl-L-lysyl-D-alanyl-D-alanine + L-Glutamine + ATP + H2O <=> Undecaprenyl-diphospho-N-acetylmuramoyl-(N-acetylglucosamine)-L-alanyl-D-isoglutaminyl-L-lysyl-D-alanyl-D-alanine + L-Glutamate + ADP + Orthophosphate

Names: undecaprenyl-diphospho-N-acetylmuramoyl-(N-acetylglucosamine)-L-alanyl-gamma-D-glutamyl-L-lysyl-D-alanyl-D-alanine:L-glutamine amido-ligase (ADP-forming)
EC numbers: 6.3.5.-
Source identifiers: KEGG R08855
MetaNetX MNXR196224
